Pathway figure: Schematic representation of the possible interactions between HIV-1 and the host miRNA-guided RNA silencing pathway
Paper: HIV-1 and the microRNA-Guided Silencing Pathway: An Intricate and Multifaceted Encounter. Patrick Provost, et al. Virus Res. ;121(2):107-115. PMC2896964, F1
Possible Homo sapiens genes, matched automatically to the figure's text: CD4, DGCR8, DROSHA, AGO2

Caption: Schematic representation of the possible interactions between HIV-1 and the host miRNA-guided RNA silencing pathway. miRNA genes are transcribed into primary miRNAs (pri-miRNAs) (A), which are trimmed into miRNA precursors (pre-miRNAs) by the microprocessor complex (B). Pre-miRNAs are then exported via Exportin-5 to the cytoplasm (C), where they are cleaved by the pre-miRNA processing complex to generate miRNA:miRNA* duplexes (D). Following a strand selection and separation step (E), the mature miRNA is incorporated into effector miRNA-containing ribonucleoprotein (miRNP) complexes to mediate recognition (F) and translational repression (G) of specific mRNA targets. Secondary structures in HIV-1 mRNAs may themselves be recognized and processed by Dicer into viral miRNAs or siRNAs (H). TAR is the target for the viral transactivating protein Tat (I), which has been suggested to inhibit Dicer activity (D). Conversely, cellular transactivating response RNA-binding protein (TRBP), which cooperates synergistically with Tat function (I), was recently reported to assist Dicer function in RNA silencing (D). Finally, siRNAs targeting HIV-1 and introduced in an infected cell can be accommodated by the endogenous machinery to form a mature RNA-induced silencing complex (RISC) that will cleave HIV-1 mRNAs (J).
